MNXR181884: aldehyde dehydrogenase [NAD(P)+]

Reaction: NADH (MNXM10) + (8Z,11Z,14Z)-eicosatrienoate (MNXM1370278) = dehydroabietadienal (MNXM734770) + NAD(+) (MNXM8) + H2O (WATER)
Not balanced or not checked.
EC numbers: 1.2.1.5 (aldehyde dehydrogenase [NAD(P)(+)])

The same reaction in each source database:
- ModelSEED rxn36573 (aldehyde dehydrogenase [NAD(P)+]; ALDEHYDE-DEHYDROGENASE-NADORNOP+-RXN.c.metaexp.CPD-8120_CPD-8724_NAD_NADH; ALDH; aldehyde:NAD(P)+ oxidoreductase): H2O + NAD + 4 H+ + dehydroabietadienal = NADH + 8,11,14-Icosatrienoate
